JUND: innate immunity interactions
Curated in InnateDB. Organism: Homo sapiens.

JUND and FOSL2 (FRA2) physically associate with the IL5 promoter (complex assembly; FOSL2 DNA, IL5 DNA). electrophoretic mobility supershift assay, T cell, acute lymphoblastic leukemia cell, PMID 12354764